Reaction: Lipopolysaccharide O:9 46: Lipid A - [Undecaprenyl-diphosphate-galactose-(alpha 1->3)-rhamnose-(alpha 1->4)-mannose-(alpha1->3)-tyvelose] 15 [side 1] = Lipopolysaccharide O:9 46: Lipid A - [Undecaprenyl-diphosphate-galactose-(alpha 1->3)-rhamnose-(alpha 1->4)-mannose-(alpha1->3)-tyvelose] 15 [side 2]
Mass and charge balanced. Transport between compartments.

The same reaction in each source database:
- BiGG: Lipopolysaccharide O:9 46: Lipid A - [Undecaprenyl-diphosphate-galactose-(alpha 1->3)-rhamnose-(alpha 1->4)-mannose-(alpha1->3)-tyvelose] 15 [model boundary] = Lipopolysaccharide O:9 46: Lipid A - [Undecaprenyl-diphosphate-galactose-(alpha 1->3)-rhamnose-(alpha 1->4)-mannose-(alpha1->3)-tyvelose] 15 [extracellular]
- BiGG: Lipopolysaccharide O:9 46: Lipid A - [Undecaprenyl-diphosphate-galactose-(alpha 1->3)-rhamnose-(alpha 1->4)-mannose-(alpha1->3)-tyvelose] 15 [extracellular] = Lipopolysaccharide O:9 46: Lipid A - [Undecaprenyl-diphosphate-galactose-(alpha 1->3)-rhamnose-(alpha 1->4)-mannose-(alpha1->3)-tyvelose] 15 [periplasm]

Names: Lipopolysaccharide with a short O-antigenconsisting of 15 repeat unitsgroup O:9 46 export; Lipopolysaccharide with a short O-antigen consisting of 15 repeat units group O:9 46 lpt translocase via ATP binding cassette

Source identifiers: BiGG EX_LPS9_46_ST_e, BiGG LPS9_46TST
MetaNetX MNXR156584
